DTTP biosynthesis in Streptococcus thermophilus (strain ATCC BAA-250 / LMG 18311)

Class: Pyrimidine metabolism

Member: Thymidylate synthase, gene thyA (stu0578), UniProt Q5M5B3, EC 2.1.1.45
  dUMP + (6R)-5,10-methylene-5,6,7,8-tetrahydrofolate = 7,8-dihydrofolate + dTMP [RHEA:12104]
  Location: Cytoplasm
  Function: Catalyzes the reductive methylation of 2'-deoxyuridine-5'-monophosphate (dUMP) to 2'-deoxythymidine-5'-monophosphate (dTMP) while utilizing 5,10-methylenetetrahydrofolate (mTHF) as the methyl donor and reductant in the reaction, yielding dihydrofolate (DHF) as a by-product. This enzymatic reaction provides an intracellular de novo source of dTMP, an essential precursor for DNA biosynthesis.
  Evidence for the pathway: by sequence model
